Organism: Homo sapiens
Source: Lambert2018, tfcat annot

Members (2):
1. GTF2A1L, MED21

Category: Basal TF;Co-activation;TF Gene